RHPN2: pathway-derived functional interactions
Reactome functional interaction network. Organism: Homo sapiens.

- RHPN2 is functionally linked, without direction, to [same complex, shared input] RHOA, RHOB.